Caption: Graphical summary of suggested metabolic effects caused by selected mycotoxins. Effects which are consistent with literature data are marked in black and effects which could not be assigned to literature are colored in grey. ROS reactive oxygen species, PPP pentose phosphate pathway, TCA citric acid cycle
Paper: Metabolic profiling as a powerful tool for the analysis of cellular alterations caused by 20 mycotoxins in HepG2 cells. Andrea Gerdemann, et al. Arch Toxicol. 2022;96(11):2983-2998. PMC9525358, F4
Pathway figure: Metabolic profiling as a powerful tool for the analysis of cellular alterations caused by 20 mycotoxins in HepG2 cells
